EC 1.6.3.1: NAD(P)H oxidase (H2O2-forming) (BRENDA) (part 8 of 14)
Source tissue in Mus musculus: brain (low amounts of NOX3) [Banfi 2004b]; inner ear (cochlear and vestibular system, NOX3 is highly expressed in specific portions of the inner ear) [Banfi 2004b]; kidney (embryonic, low amounts of NOX3) [Banfi 2004b]; skull (low amounts of NOX3) [Banfi 2004b]; muscle (skeletal muscle) [Hidalgo 2006]; aorta (Exposure of mouse aortic rings to hypoxia/reoxygenation significantly increases vessel outgrowth, whereas pharmacological inhibition of NADPH oxidase or genetic deletion of the NADPH oxidase subunit, p47phox significantly suppresses these changes. Increases in myocardial serine-threonine kinase Akt and ERK1/2 activation and vascular endothelial growth factor expression are markedly blunted in the subunit p47phox-deficient mouse subjected to myocardial ischemia-reperfusion compared with the wild-type mouse) [Chen 2007a]; aorta aortic ring [Wolfort 2008]; trachea (NAD(P)H oxidase may have a role in the structural arrangement and mechanical properties of the airway tissue) [Chitano 2008]; N9 cell (microglial cell) [Turchan-Cholewo 2008]; NIH-3T3 cell [Catarzi 2007]; 3T3-L1 cell [Mouche 2007]; adipocyte (isoform Nox4 is expressed at high levels in white and brown preadipocytes. Differentiation into adipocytes results in a decrease in their NOX4 mRNA content. In intact adipose tissue, the majority of NOX4 expressing cells are localized within the preadipocyte containing stromal/vascular fracftion. Alterations in NOX4 expression reflects changes in the ratio of adipocyte/interstitial fractions) [Mouche 2007]; mast cell (bone marrow-derived mast cell) [Inoue 2008]; BV-2 cell (microglial cell) [Miller 2007]; heart [Zhao 2008, Ribe 2008, Gao 2009]; aorta [An 2007, Wang 2010]; fibroblast (primary culture of adventitial fibroblast) [An 2007]; aorta (aortic rings) [Schlueter 2008]; hepatocyte (taurolithocholylsulfate induces shrinkage in wild-type, but not in subunit p47phox-deficient hepatocytes. Hepatocytes from subunit p47phox knock-out mice are resistant towards taurolithocholylsulfate-induced apoptosis and fail to activate the CD95 system) [Becker 2007]; heart (after myocardial infarction, NAD(P)H oxidase activity is markedly increased in remote left ventricular myocardium of wild-type mice but not in mice deficient in subunit p47phox. Increased myocardial xanthine oxidase activity is observed in wild-type, but not in p47phox-deficient mice after myocardial infarction. Left ventricular cavity dilatation and dysfunction 4 weeks after infarction are markedly attenuated in p47phox-deficient mice and cardiomyocyte hypertrophy, apoptosis, and interstitial fibrosis are substantially reduced as compared with wild-type. The survival rate is markedly higher in mice deficient in subunit p47phox) [Doerries 2007]
Source tissue in Mus musculus: lung (presence of subunits NOX1, NOXA1, NOXO1, p22phox, p47phox, p40phox, p67phox, NOX2, and NOX4. Hypoxic conditions lead to upregulation exclusively of NOX4 mRNA, concomitant with increased levels in microdissected pulmonary arterial vessels. NOX4 mRNA and protein are localized predominantly in the media of small pulmonary arteries, with increased labeling intensities after chronic exposure to hypoxia. In isolated pulmonary arterial smooth muscle cells, NOX4 is localized primarily to the perinuclear space) [Mittal 2007]; artery (in the mesenteric arteries of streptozotocin-induced diabetic apoE-deficient mice the expression of nox4 and gp91phox, ie. nox2 subunits of NADPH oxidase are enhanced as are endothelial nitric oxide synthase mRNA and protein) [Ding 2007a]; heart (induction of superoxide production by doxorubicin is much higher in hearts of wild-type mice than in subunit gp91phox knock-out mice. Superoxide production is similarly induced by addition of NADPH cytochrome P450 reductase) [Deng 2007]; blood platelet (expression of cytosolic subunits of NAD(P)H oxidase p47phox and p67phox is not altered by hypercholesterolemia, however, platelets and leukocytes from high cholesterol-fed mice exhibit elevated generation of reactive oxygen species compared to normal diet mice) [Stokes 2007]; leukocyte (platelets and leukocytes from high cholesterol-fed mice exhibit elevated generation of reactive oxygen species compared to normal diet mice. Hypercholesterolemia-induced leukocyte recruitment is attenuated in Cu,Zn-superoxide dismutase transgenic, and NAD(P)H oxidase-knockout mice on high cholesterol diet. Platelets from NAD(P)H oxidase-knockout mice on high cholesterol diet exhibit low levels of adhesion comparable to those of wild-type on normal diet. Overexpression of Cu,Zn-superoxide dismutase or, to a lesser extent, NAD(P)H oxidase subunit gp91 deficiency restores arteriolar vasorelaxation responses toward normal diet wild-type levels) [Stokes 2007]; aorta (hemin treatment increases hemin oxidase-1 expression and activity in aorta and kidney of apolipoprotein E-deficient mice and significantly reduces both NADPH oxidase activity and superoxide generation in situ. Effects are reversed by tin protoporphyrin-IX and are not associated with changes in isoforms Nox2 or Nox4 protein levels. Inhibition of NADPH oxidase activity by hemin in the aorta is mimicked by bilirubin in vitro) [Datla 2007b]; kidney (hemin treatment increases hemin oxidase-1 expression and activity in aorta and kidney of apolipoprotein E-deficient mice and significantly reduces both NADPH oxidase activity and superoxide generation in situ. Effects are reversed by tin protoporphyrin-IX and are not associated with changes in isoforms Nox2 or Nox4 protein levels) [Datla 2007b]
Source tissue in Mus musculus: RAW-264.7 cell [Nakashima 2008]; Ra-2 cell (microglial cell line) [Roepstorff 2008]; endothelial cell (microvessel endothelial cell) [Ding 2007b]; neutrophil (hemorrhagic shock/resuscitation activates NAD(P)H oxidase by phosphorylation of subunit p47phox. Activation is significantly diminshed in C3H/HeJ mice, which are not responsive to lipopolysaccharide because of a point mutation of tlr4 affecting the TIR domain. In wild-type, in vitro stimulation of hemorrhagic shock/resuscitation-activated neutrophils with recombinant high-mobility group box HMGB1 causes TLR4-dependent activation of NAD(P)H oxidase as well as increased reactive oxygen species production through both MyD88-IRAK4-p38 MAPK and MyD88-IRAK4-Akt signaling pathways) [Fan 2007]; glial cell (primary mesencephalic neuron-glial culture) [Zhang 2008b]; granulocyte [Chiriac 2007]; corpus cavernosum [Teixeira 2007]; penis [Teixeira 2007]; fibroblast [Kim 2007, Zhao 2013]; cerebral cortex (cortical culture) [Jang 2008]; brain [Kahles 2007, Gao 2009, Kleinschnitz 2010]; N-11 cell (glial cell line) [Riganti 2008]; lung [Shvedova 2008, Arora 2010, Gao 2009]; cardiomyocyte [Luan 2009]; photoreceptor (depleting Rac1 (a component of NADPH oxidase) in mouse rod photoreceptors protects them from photo-oxidative stress without affecting their structure or function) [Haruta 2009]; artery [Arora 2010]; colon [Arora 2010, Gao 2009, Matsumoto 2014]; endothelium [Arora 2010, Gao 2009]; kidney [Arora 2010, Ben Mkaddem 2010]; neutrophil [Arora 2010]; phagocyte [Arora 2010, Gao 2009]; skeletal muscle [Arora 2010, Gao 2009]; skin [Arora 2010]; vascular smooth muscle [Arora 2010]; myocardium [Matsushima 2009]; podocyte [Piwkowska 2010]; aortic smooth muscle cell [Gao 2009]; bone [Gao 2009]; breast [Gao 2009]; endothelial cell [Gao 2009, Kleinschnitz 2010]; eye [Gao 2009]; gastrointestinal tract [Gao 2009]; inner ear [Gao 2009]; kidney (Nox4 is the predominant isoform expressed in renal cells) [Gao 2009]; lymphoid tissue [Gao 2009]; microvessel [Gao 2009]; ovary [Gao 2009]; placenta [Gao 2009]; prostate gland [Gao 2009]; retina [Gao 2009]; salivary gland [Gao 2009, Donko 2014]; spleen [Gao 2009]; testis [Gao 2009]; thyroid [Gao 2009]; uterus [Gao 2009]; vasculature [Gao 2009]; renal tubule epithelium [Ben Mkaddem 2010]; aortic endothelial cell [Wang 2010]; MIN-6 cell [Saitoh 2009]; pancreatic beta cell [Saitoh 2009]; pancreatic islet [Saitoh 2009]; brain endothelial cell [Bhandarkar 2009]; blood vessel [Kleinschnitz 2010]
Source tissue in Mus musculus: cerebrum [Kleinschnitz 2010]; neuron [Kleinschnitz 2010]; heart (the amount of NOX4 is elevated in hearts of db/db diabetic mice compared to wild-type mice) [Zhao 2013]; thyroid gland [Donko 2014]; macrophage [Bermudez 2016]; microglial cell [Bermudez 2016]
Post-translational modification in Mus musculus: phosphoprotein (adenosine A2A receptor regulates subunit p47phox phosphorylation and cardiac reactive oxygen species production by NADPH oxidase through MAPK signaling) [Ribe 2008]; phosphoprotein (Conditional expression of p21-activated kinase-1 PAK1 dominant-positive mutants enhances NADPH oxidase-mediated superoxide generation stimulated by formyl-methionyl-leucylphenylalanine. Stimulation by p21-activated kinase-1 PAK1 is mediated through phosphorylation of subunit p47phox) [Roepstorff 2008]; phosphoprotein (hemorrhagic shock/resuscitation activates NAD(P)H oxidase by phosphorylation of subunit p47phox) [Fan 2007]; phosphoprotein (in neutrophils of mice deficient for myeloid Src family kinases p59/61hck, p58c-fgr, and p53/56lyn, phosphorylation of NAD(P)H oxidase subunit p40phox is absent, indicating a defect in enzyme activation) [Paul 2008]; phosphoprotein [Arora 2010]; glycoprotein [Matsumoto 2014]
Variants in Mus musculus: genetic deletion of the NADPH oxidase subunit, p47phox, significantly suppresses increased vessel outgrowth induced by hypoxia/reoxygenation. Increases in myocardial serine-threonine kinase Akt and ERK1/2 activation and vascular endothelial growth factor expression are markedly blunted in the subunit p47phox-deficient mouse subjected to myocardial ischemia-reperfusion compared with the wild-type mouse [Chen 2007a]; high-cholesterol fed mice genetically deficient in NAD(P)H oxidase subunit Nox-2 show an attenuation in impaired endothelium-dependent vasodilation and enhanced superoxide generation compaired to wild-type [Wolfort 2008]; mice deficient in NADPH oxidase subunit gp91phox, CYBB mice, are irradiated and receive wild-type hematopoietic cells to generate chimeric CYBB mice. In response to ovalbumin challenge, the chimeric CYBB mice have increased numbers of eosinophils bound to the endothelium as well as reduced eosinophilia in the lung tissue and bronchoalveolar lavage. Ovalbumin-challenged chimeric CYBB mice have reduced airway hyperresponsiveness that can be restored by bypassing the endothelium with intratracheal administration of eosinophils [Abdala-Valencia 2007]; mice deficient in NAD(P)H oxidase p47phox show an increase of 17% of the area occupied by airway smooth muscle cells in trachea, compared with wild-type. They exhibit a significantly reduced airway smooth muscle cell relaxation during electric field stimulation and after the end of stimulation [Chitano 2008]; macrophages derived from NADPH oxidase deficient mice display reduced superoxide production, released lower levels of cytokines/chemokines, and induce less neurotoxicity in response to HIV regulatory protein Tat compared to wild-type macrophages [Turchan-Cholewo 2008]; neither mice lacking subunit gp91, lacking myeloperoxidase, nor lymphocyte-deficient recombinase activating gene-1 ko mice develop spontaneous infections when raised under specific pathogen-free conditions and all mice have life spans similar to wild-type animals. Subunit gp91/recombinase activating gene-1 double-deficient but not myeloperoxidase/recombinase activating gene-1 double-deficient mice develop spontaneous multi-organ bacterial and fungal infections early in life and live only a few months. Infections in the gp91/recombinase activating gene-1 double-deficient mice are characterized by granulomatous inflammation of the skin, liver, heart, brain, kidney, and lung. Oyster glycogen-elicited polymorphonuclear neutrophils and macrophages obtained from gp91 ko and gp91/recombinase activating gene-1 double-deficient mice have no detectable NADPH oxidase activity whereas wild-type, recombinase activating gene-1 ko, and myeloperoxidase/recombinase activating gene-1 polymorphonuclear neutrophils and macrophages produce large and similar amounts of superoxide in response to phorbol myristate acetate [Ostanin 2007]
Variants in Mus musculus: compared to wild-type mice with myocardial infarction, subunit gp91phox knockout mice do not display significant difference in infarct size/thickness, cardiac hypertrophy, myocyte apoptosis, inflammatory/fibrogenic responses, as well as cardiac oxidative stress [Zhao 2008]; deletion of subunit gp91phox attenuates angiotensin II-induced responses [An 2007]; aortic rings from mice deificient in subunit p47phox are more sensitive to apocynin-induced dilation than wild-type aortic rings [Schlueter 2008]; in mice lacking the subunit gp91phox, the effects of low K intake on superoxide production, c-Jun phosphorylation, c-Src expression, and tyrosine phosphorylation of ROMK channels are significantly attenuated [Babilonia 2007]; S303D/S304D/S320D (mutant in subunit p47phox,which mimics phosphorylation by p21-activated kinase-1 PAK1. Expression of mutant induces basal superoxide generation in vivo) [Roepstorff 2008]; NOX2-deficient mice serve as chronic granulomatous disease mouse model [Schaeppi 2008]; V674G (spontaneous mutation in exon 16 of the Duox2 gene. Thyroid glands of mutant mice are goitrous and contain few normal follicles, anterior pituitaries are dysplastic. Serum thyroxine in homozygotes is about one-tenth the level of controls. The weight of adult mutant mice is approximately half that of littermate controls, and serum IGF-I is reduced. The cochleae of mutant mice exhibit abnormalities characteristic of hypothyroidism, including a delayed formation of the inner sulcus and tunnel of Corti and an abnormally thickened tectorial membrane. Hearing thresholds of adult mutant mice are on average 50-60 decibels above those of controls) [Johnson 2007]; in mice deficient in subunit gp91phox, middle cerebral artery occlusion-induced blood-brain barrier disruption and lesion volume in ischemia-induced animals are largely attenuated [Kahles 2007]; mice lacking the NAD(P)H oxidase gp91phox subunit respond to exposure to single-walled carbon nanotubes with a marked accumulation of polymorphnuclear neutrophils and elevated levels of apoptotic cells in the lungs, production of pro-inflammatory cytokines, decreased production of the anti-inflammatory and pro-fibrotic cytokine, TGF-beta, and significantly lower levels of collagen deposition [Shvedova 2008]; in obese, diabetic, leptin-receptor deficient db-/db- mice, mRNA levels of enzyme subunits Nox-1, Nox-2, and Nox-4 as well as Nox-2 protein expression are elevated, whereas aortic Cu/Zn superoxide dismutase protein and PPARgamma mRNA levels are reduced [Hwang 2007]
Variants in Mus musculus: a C242T mutation in the p22phox gene is associated with insulin resistance in non-diabetic subjects [Gao 2009]; V674G (the mutation is associated with severe congenital hypothyroidism. The mutant enzyme fails to release extracellular H2O2) [Donko 2014]
Subunits in Mus musculus: x * 53000, deglycosylated enzyme, SDS-PAGE [Matsumoto 2014]; x * 65000, glycosylated enzyme, SDS-PAGE [Matsumoto 2014]
Molecular weight in Mus musculus: 28000 Da (NOX4 spliced isoform, SDS-PAGE) [Ben Mkaddem 2010]
Cloning in Mus musculus: expressed in HEK-293 cells [Matsumoto 2014]
Application in Mus musculus: medicine (increases in myocardial serine-threonine kinase Akt and ERK1/2 activation and vascular endothelial growth factor expression are markedly blunted in the subunit p47phox-deficient mouse subjected to myocardial ischemia-reperfusion compared with the wild-type mouse) [Chen 2007a]; medicine wild-type mice fed with high-cholesterol diet exhibit impaired endothelium-dependent vasodilation, enhanced superoxide generation, and increased expression of NAD(P)H oxidase subunit Nox-2 mRNA. In severe combined immunodeficient mice, in mice genetically deficient for interferon IFN-gamma, and CD4+ T-lymphocyte-deficient mice, the impaired endothelium-dependent vasodilation and enhanced superoxide generation are significantly blunted. Effects are similar in high-cholesterol fed mice genetically deficient in NAD(P)H oxidase subunit Nox-2 [Wolfort 2008]; medicine (vascular cell adhesion molecule-1 induction of NADPH oxidase in the endothelium is necessary for the eosinophil recruitment during allergic inflammation) [Abdala-Valencia 2007]; medicine (mice deficient in NAD(P)H oxidase p47phox show an increase of 17% of the area occupied by airway smooth muscle cells in trachea, compared with wild-type. They exhibit a significantly reduced airway smooth muscle cell relaxation during electric field stimulation and after the end of stimulation. NAD(P)H oxidase may have a role in the structural arrangement and mechanical properties of the airway tissue) [Chitano 2008]; medicine (application of HIV regulatory protein Tat to microglia or macrophages causes dose- and time-dependent increases in superoxide formation that are prevented by both pharmacologic NADPH oxidase inhibitors and by specific decoy peptides gp91ds. Inhibition of NADPH oxidase attenuates Tat-induced release of IL-6 and TNFalpha, and MCP-1, and decreases microglial-mediated neurotoxicity. Macrophages derived from NADPH oxidase deficient mice display reduced superoxide production, released lower levels of cytokines/chemokines, and induce less neurotoxicity in response to Tat compared to wild-type macrophages) [Turchan-Cholewo 2008]; NADPH oxidase but not myeloperoxidase is required for host defense in lymphopenic mice. Lymphocytes and NADPH oxidase may compensate for each other's deficiency in providing resistance to spontaneous bacterial infections [Ostanin 2007]; medicine (isoform Nox4 is expressed at high levels in white and brown preadipocytes. Differentiation into adipocytes results in a decrease in their NOX4 mRNA content. In intact adipose tissue, the majority of NOX4 expressing cells are localized within the preadipocyte containing stromal/vascular fracftion. Alterations in NOX4 expression reflects changes in the ratio of adipocyte/interstitial fractions) [Mouche 2007]
Application in Mus musculus: medicine (reactive oxygen species produced upstream of Ca2+ influx by NADPH oxidase and downstream of Ca2+ influx by the mitochondria regulate the proinflammatory response of mast cells) [Inoue 2008]; medicine (wild-type mice with myocardial infarction display significantly increased gp91phox and 3-nitrotyrosine in the infarcted myocardium, accumulated macrophages and myofibroblasts at the infarct site, abundant apoptotic myocytes primarily at border zones on day 3, and numerous apoptotic inflammatory/myofibroblasts in the later stages. Transforming growth factor 1, tissue inhibitor of metalloprotease 2, and type 1 collagen gene expression is increased, collagen volume in the infarcted myocardium continuously increases, and noninfarcted myocardium displays hypertrophy. Compared to wild-type mice with myocardial infarction, subunit gp91phox knockout mice do not display significant difference in infarct size/thickness, cardiac hypertrophy, myocyte apoptosis, inflammatory/fibrogenic responses, as well as cardiac oxidative stress) [Zhao 2008]; medicine (hydrophobic, proapoptotic bile salts induce hepatocyte shrinkage largely through NADPH oxidase-derived oxidative stress. Because cell shrinkage in turn activates NADPH oxidase, which blunts cell volume recovery, a vicious cycle ensues between oxidative stress and cell shrinkage, which propagates CD95 activation and may finally lead to apoptosis) [Becker 2007]; medicine (after myocardial infarction, NAD(P)H oxidase activity is markedly increased in remote left ventricular myocardium of wild-type mice but not in mice deficient in subunit p47phox. Increased myocardial xanthine oxidase activity is observed in wild-type, but not in p47phox-deficient mice after myocardial infarction. Left ventricular cavity dilatation and dysfunction 4 weeks after infarction are markedly attenuated in p47phox-deficient mice and cardiomyocyte hypertrophy, apoptosis, and interstitial fibrosis are substantially reduced as compared with wild-type. The survival rate is markedly higher in mice deficient in subunit p47phox) [Doerries 2007]; medicine (hypoxic conditions lead to upregulation exclusively of NOX4 mRNA in lung, concomitant with increased levels in microdissected pulmonary arterial vessels. NOX4 mRNA and protein are localized predominantly in the media of small pulmonary arteries, with increased labeling intensities after chronic exposure to hypoxia. In isolated pulmonary arterial smooth muscle cells, NOX4 is localized primarily to the perinuclear space) [Mittal 2007]

References:
[Banfi 2004b] Banfi, B.; Malgrange, B.; Knisz, J.; Steger, K.; Dubois-Dauphin, M.; Krause, K.H. NOX3, a superoxide-generating NADPH oxidase of the inner ear (2004), J. Biol. Chem., 279, 46065-46072.
[Hidalgo 2006] Hidalgo, C.; Sanchez, G.; Barrientos, G.; Aracena-Parks, P. A transverse tubule NADPH oxidase activity stimulates calcium release from isolated triads via ryanodine receptor type 1 S -glutathionylation (2006), J. Biol. Chem., 281, 26473-26482.
[Chen 2007a] Chen, J.X.; Zeng, H.; Tuo, Q.H.; Yu, H.; Meyrick, B.; Aschner, J.L. NADPH oxidase modulates myocardial Akt, ERK1/2 activation, and angiogenesis after hypoxia-reoxygenation (2007), Am. J. Physiol. Heart Circ. Physiol., 292, H1664-H1674.
[Wolfort 2008] Wolfort, R.M.; Stokes, K.Y.; Granger, D.N. CD4+ T lymphocytes mediate hypercholesterolemia-induced endothelial dysfunction via a NAD(P)H oxidase-dependent mechanism (2008), Am. J. Physiol. Heart Circ. Physiol., 294, H2619-H2626.
[Abdala-Valencia 2007] Abdala-Valencia, H.; Earwood, J.; Bansal, S.; Jansen, M.; Babcock, G.; Garvy, B.; Wills-Karp, M.; Cook-Mills, J.M. Nonhematopoietic NADPH oxidase regulation of lung eosinophilia and airway hyperresponsiveness in experimentally induced asthma (2007), Am. J. Physiol. Lung Cell. Mol. Physiol., 292, L1111-L1125.
[Chitano 2008] Chitano, P.; Wang, L.; Mason, S.N.; Auten, R.L.; Potts, E.N.; Foster, W.M.; Sturrock, A.; Kennedy, T.P.; Hoidal, J.R.; Murphy, T.M. Airway smooth muscle relaxation is impaired in mice lacking the p47phox subunit of NAD(P)H oxidase (2008), Am. J. Physiol. Lung Cell. Mol. Physiol., 294, L139-L148.
[Turchan-Cholewo 2008] Turchan-Cholewo, J.; Dimayuga, V.M.; Gupta, S.; Gorospe, R.M.; Keller, J.; Bruce-Keller, A.J. NADPH oxidase drives cytokine and neurotoxin release from microglia and macrophages in response to HIV-Tat (2008), Antioxid. Redox Signal., 11, 193-204.
[Ostanin 2007] Ostanin, D.V.; Barlow, S.; Shukla, D.; Grisham, M.B. NADPH oxidase but not myeloperoxidase protects lymphopenic mice from spontaneous infections (2007), Biochem. Biophys. Res. Commun., 355, 801-806.
[Catarzi 2007] Catarzi, S.; Giannoni, E.; Favilli, F.; Meacci, E.; Iantomasi, T.; Vincenzini, M.T. Sphingosine 1-phosphate stimulation of NADPH oxidase activity: relationship with platelet-derived growth factor receptor and c-Src kinase (2007), Biochim. Biophys. Acta, 1770, 872-883.
[Mouche 2007] Mouche, S.; Mkaddem, S.B.; Wang, W.; Katic, M.; Tseng, Y.H.; Carnesecchi, S.; Steger, K.; Foti, M.; Meier, C.A.; Muzzin, P.; Kahn, C.R.; Ogier-Denis, E.; Szanto, I. Reduced expression of the NADPH oxidase NOX4 is a hallmark of adipocyte differentiation (2007), Biochim. Biophys. Acta, 1773, 1015-1027.
[Inoue 2008] Inoue, T.; Suzuki, Y.; Yoshimaru, T.; Ra, C. Reactive oxygen species produced up- or downstream of calcium influx regulate proinflammatory mediator release from mast cells: role of NADPH oxidase and mitochondria (2008), Biochim. Biophys. Acta, 1783, 789-802.
[Miller 2007] Miller, R.L.; Sun, G.Y.; Sun, A.Y. Cytotoxicity of paraquat in microglial cells: Involvement of PKCdelta- and ERK1/2-dependent NADPH oxidase (2007), Brain Res., 1167, 129-139.
[Zhao 2008] Zhao, W.; Zhao, D.; Yan, R.; Sun, Y. Cardiac oxidative stress and remodeling following infarction: role of NADPH oxidase (2008), Cardiovasc. Pathol., 18, 156-166.
[An 2007] An, S.J.; Boyd, R.; Zhu, M.; Chapman, A.; Pimentel, D.R.; Wang, H.D. NADPH oxidase mediates angiotensin II-induced endothelin-1 expression in vascular adventitial fibroblasts (2007), Cardiovasc. Res., 75, 702-709.
[Schlueter 2008] Schlueter, T.; Steinbach, A.C.; Steffen, A.; Rettig, R.; Grisk, O. Apocynin-induced vasodilation involves Rho kinase inhibition but not NADPH oxidase inhibition (2008), Cardiovasc. Res., 80, 271-279.
[Becker 2007] Becker, S.; Reinehr, R.; Graf, D.; vom Dahl, S.; Haeussinger, D. Hydrophobic bile salts induce hepatocyte shrinkage via NADPH oxidase activation (2007), Cell. Physiol. Biochem., 19, 89-98.
[Doerries 2007] Doerries, C.; Grote, K.; Hilfiker-Kleiner, D.; Luchtefeld, M.; Schaefer, A.; Holland, S.M.; Sorrentino, S.; Manes, C.; Schieffer, B.; Drexler, H.; Landmesser, U. Critical role of the NAD(P)H oxidase subunit p47phox for left ventricular remodeling/dysfunction and survival after myocardial infarction (2007), Circ. Res., 100, 894-903.
[Mittal 2007] Mittal, M.; Roth, M.; Koenig, P.; Hofmann, S.; Dony, E.; Goyal, P.; Selbitz, A.C.; Schermuly, R.T.; Ghofrani, H.A.; Kwapiszewska, G.; Kummer, W.; Klepetko, W.; Hoda, M.A.; Fink, L.; Haenze, J.; Seeger, W.; Grimminger, F.; Schmidt, H.H.; Weissmann, N. Hypoxia-dependent regulation of nonphagocytic NADPH oxidase subunit NOX4 in the pulmonary vasculature (2007), Circ. Res., 101, 258-267.
[Ding 2007a] Ding, H.; Hashem, M.; Triggle, C. Increased oxidative stress in the streptozotocin-induced diabetic apoE-deficient mouse: changes in expression of NADPH oxidase subunits and eNOS (2007), Eur. J. Pharmacol., 561, 121-128.
[Deng 2007] Deng, S.; Kruger, A.; Kleschyov, A.L.; Kalinowski, L.; Daiber, A.; Wojnowski, L. Gp91phox-containing NAD(P)H oxidase increases superoxide formation by doxorubicin and NADPH (2007), Free Radic. Biol. Med., 42, 466-473.
[Stokes 2007] Stokes, K.Y.; Russell, J.M.; Jennings, M.H.; Alexander, J.S.; Granger, D.N. Platelet-associated NAD(P)H oxidase contributes to the thrombogenic phenotype induced by hypercholesterolemia (2007), Free Radic. Biol. Med., 43, 22-30.
[Ribe 2008] Ribe, D.; Sawbridge, D.; Thakur, S.; Hussey, M.; Ledent, C.; Kitchen, I.; Hourani, S.; Li, J.M. Adenosine A2A receptor signaling regulation of cardiac NADPH oxidase activity (2008), Free Radic. Biol. Med., 44, 1433-1442.
[Datla 2007b] Datla, S.R.; Dusting, G.J.; Mori, T.A.; Taylor, C.J.; Croft, K.D.; Jiang, F. Induction of heme oxygenase-1 in vivo suppresses NADPH oxidase derived oxidative stress (2007), Hypertension, 50, 636-642.
[Babilonia 2007] Babilonia, E.; Lin, D.; Zhang, Y.; Wei, Y.; Yue, P.; Wang, W.H. Role of gp91phox -containing NADPH oxidase in mediating the effect of K restriction on ROMK channels and renal K excretion (2007), J. Am. Soc. Nephrol., 18, 2037-2045.
[Nakashima 2008] Nakashima, T.; Iwashita, T.; Fujita, T.; Sato, E.; Niwano, Y.; Kohno, M.; Kuwahara, S.; Harada, N.; Takeshita, S.; Oda, T. A prodigiosin analogue inactivates NADPH oxidase in macrophage cells by inhibiting assembly of p47phox and Rac (2008), J. Biochem., 143, 107-115.
[Roepstorff 2008] Roepstorff, K.; Rasmussen, I.; Sawada, M.; Cudre-Maroux, C.; Salmon, P.; Bokoch, G.; van Deurs, B.; Vilhardt, F. Stimulus-dependent regulation of the phagocyte NADPH oxidase by a VAV1, Rac1, and PAK1 signaling axis (2008), J. Biol. Chem., 283, 7983-7993.
[Ding 2007b] Ding, H.; Aljofan, M.; Triggle, C.R. Oxidative stress and increased eNOS and NADPH oxidase expression in mouse microvessel endothelial cells (2007), J. Cell. Physiol., 212, 682-689.
[Fan 2007] Fan, J.; Li, Y.; Levy, R.M.; Fan, J.J.; Hackam, D.J.; Vodovotz, Y.; Yang, H.; Tracey, K.J.; Billiar, T.R.; Wilson, M.A. Hemorrhagic shock induces NAD(P)H oxidase activation in neutrophils: role of HMGB1-TLR4 signaling (2007), J. Immunol., 178, 6573-6580.
[Paul 2008] Paul, R.; Obermaier, B.; Van Ziffle, J.; Angele, B.; Pfister, H.W.; Lowell, C.A.; Koedel, U. Myeloid Src kinases regulate phagocytosis and oxidative burst in pneumococcal meningitis by activating NADPH oxidase (2008), J. Leukoc. Biol., 84, 1141-1150.
[Zhang 2008b] Zhang, D.; Hu, X.; Wei, S.; Liu, J.; Gao, H.; Qian, L.; Wilson, B.; Liu, G.; Hong, J. Squamosamide derivative FLZ protects dopaminergic neurons against inflammation-mediated neurodegeneration through the inhibition of NADPH oxidase activity (2008), J. Neuroinflammation, 5, 21.
[Chiriac 2007] Chiriac, M.T.; Roesler, J.; Sindrilaru, A.; Scharffetter-Kochanek, K.; Zillikens, D.; Sitaru, C. NADPH oxidase is required for neutrophil-dependent autoantibody-induced tissue damage (2007), J. Pathol., 212, 56-65.
[Schaeppi 2008] Schaeppi, M.; Deffert, C.; Fiette, L.; Gavazzi, G.; Herrmann, F.; Belli, D.; Krause, K.H. Branched fungal beta-glucan causes hyperinflammation and necrosis in phagocyte NADPH oxidase-deficient mice (2008), J. Pathol., 214, 434-444.
[Teixeira 2007] Teixeira, C.E.; Priviero, F.B.; Webb, R.C. Effects of 5-cyclopropyl-2-[1-(2-fluoro-benzyl)-1H-pyrazolo[3,4-b]pyridine-3-yl]pyrimidin-4-ylamine (BAY 41-2272) on smooth muscle tone, soluble guanylyl cyclase activity, and NADPH oxidase activity/expression in corpus cavernosum from wild-type, neuronal (2007), J. Pharmacol. Exp. Ther., 322, 1093-1102.
[Kim 2007] Kim, Y.S.; Morgan, M.J.; Choksi, S.; Liu, Z.G. TNF-induced activation of the Nox1 NADPH oxidase and its role in the induction of necrotic cell death (2007), Mol. Cell, 26, 675-687.
[Johnson 2007] Johnson, K.R.; Marden, C.C.; Ward-Bailey, P.; Gagnon, L.H.; Bronson, R.T.; Donahue, L.R. Congenital hypothyroidism, dwarfism, and hearing impairment caused by a missense mutation in the mouse dual oxidase 2 gene, Duox2 (2007), Mol. Endocrinol., 21, 1593-1602.
[Jang 2008] Jang, H.J.; Hwang, S.; Cho, K.Y.; Kim, d.o..K.; Chay, K.O.; Kim, J.K. Taxol induces oxidative neuronal cell death by enhancing the activity of NADPH oxidase in mouse cortical cultures (2008), Neurosci. Lett., 443, 17-22.
[Kahles 2007] Kahles, T.; Luedike, P.; Endres, M.; Galla, H.J.; Steinmetz, H.; Busse, R.; Neumann-Haefelin, T.; Brandes, R.P. NADPH oxidase plays a central role in blood-brain barrier damage in experimental stroke (2007), Stroke, 38, 3000-3006.
[Riganti 2008] Riganti, C.; Costamagna, C.; Doublier, S.; Miraglia, E.; Polimeni, M.; Bosia, A.; Ghigo, D. The NADPH oxidase inhibitor apocynin induces nitric oxide synthesis via oxidative stress (2008), Toxicol. Appl. Pharmacol., 228, 277-285.
[Shvedova 2008] Shvedova, A.A.; Kisin, E.R.; Murray, A.R.; Kommineni, C.; Castranova, V.; Fadeel, B.; Kagan, V.E. Increased accumulation of neutrophils and decreased fibrosis in the lung of NADPH oxidase-deficient C57BL/6 mice exposed to carbon nanotubes (2008), Toxicol. Appl. Pharmacol., 231, 235-240.
[Hwang 2007] Hwang, J.; Kleinhenz, D.J.; Rupnow, H.L.; Campbell, A.G.; Thule, P.M.; Sutliff, R.L.; Hart, C.M. The PPARgamma ligand, rosiglitazone, reduces vascular oxidative stress and NADPH oxidase expression in diabetic mice (2007), Vascul. Pharmacol., 46, 456-462.
[Luan 2009] Luan, R.; Liu, S.; Yin, T.; Lau, W.B.; Wang, Q.; Guo, W.; Wang, H.; Tao, L. High glucose sensitizes adult cardiomyocytes to ischaemia/reperfusion injury through nitrative thioredoxin inactivation (2009), Cardiovasc. Res., 83, 294-302.
[Haruta 2009] Haruta, M.; Bush, R.A.; Kjellstrom, S.; Vijayasarathy, C.; Zeng, Y.; Le, Y.Z.; Sieving, P.A. Depleting Rac1 in mouse rod photoreceptors protects them from photo-oxidative stress without affecting their structure or function (2009), Proc. Natl. Acad. Sci. USA, 106, 9397-9402.
[Arora 2010] Arora, S.; Vaishya, R.; Dabla, P.K.; Singh, B. NAD(P)H oxidases in coronary artery disease (2010), Adv. Clin. Chem., 50, 65-86.
[Matsushima 2009] Matsushima, S.; Kinugawa, S.; Yokota, T.; Inoue, N.; Ohta, Y.; Hamaguchi, S.; Tsutsui, H. Increased myocardial NAD(P)H oxidase-derived superoxide causes the exacerbation of postinfarct heart failure in type 2 diabetes (2009), Am. J. Physiol. Heart Circ. Physiol., 297, H409-H416.
[Piwkowska 2010] Piwkowska, A.; Rogacka, D.; Jankowski, M.; Dominiczak, M.H.; Stepi?ski, J.K.; Angielski, S. Metformin induces suppression of NAD(P)H oxidase activity in podocytes (2010), Biochem. Biophys. Res. Commun., 393, 268-273.
[Gao 2009] Gao, L.; Mann, G.E. Vascular NAD(P)H oxidase activation in diabetes: a double-edged sword in redox signalling (2009), Cardiovasc. Res., 82, 9-20.
[Ben Mkaddem 2010] Ben Mkaddem, S.; Pedruzzi, E.; Werts, C.; Coant, N.; Bens, M.; Cluzeaud, F.; Goujon, J.; Ogier-Denis, E.; Vandewalle, A. Heat shock protein gp96 and NAD(P)H oxidase 4 play key roles in Toll-like receptor 4-activated apoptosis during renal ischemia/reperfusion injury (2010), Cell Death Differ., 17, 1474-1485.
[Wang 2010] Wang, S.; Zhang, M.; Liang, B.; Xu, J.; Xie, Z.; Liu, C.; Viollet, B.; Yan, D.; Zou, M.H. AMPKalpha2 deletion causes aberrant expression and activation of NAD(P)H oxidase and consequent endothelial dysfunction in vivo: role of 26S proteasomes (2010), Circ. Res., 106, 1117-1128.
[Saitoh 2009] Saitoh, Y.; Hongwei, W.; Ueno, H.; Mizuta, M.; Nakazato, M. Telmisartan attenuates fatty-acid-induced oxidative stress and NAD(P)H oxidase activity in pancreatic beta-cells (2009), Diabetes Metab., 35, 392-397.
[Bhandarkar 2009] Bhandarkar, S.S.; Jaconi, M.; Fried, L.E.; Bonner, M.Y.; Lefkove, B.; Govindarajan, B.; Perry, B.N.; Parhar, R.; Mackelfresh, J.; Sohn, A.; Stouffs, M.; Knaus, U.; Yancopoulos, G.; Reiss, Y.; Benest, A.V.; Augustin, H.G.; Arbiser, J.L. Fulvene-5 potently inhibits NADPH oxidase 4 and blocks the growth of endothelial tumors in mice (2009), J. Clin. Invest., 119, 2359-2365.
[Kleinschnitz 2010] Kleinschnitz, C.; Grund, H.; Wingler, K.; Armitage, M.E.; Jones, E.; Mittal, M.; Barit, D.; Schwarz, T.; Geis, C.; Kraft, P.; et al Post-stroke inhibition of induced NADPH oxidase type 4 prevents oxidative stress and neurodegeneration (2010), PLoS Biol., 8, e1000479.
[Zhao 2013] Zhao, R.; Le, K.; Moghadasian, M.H.; Shen, G.X. Regulatory role of NADPH oxidase in glycated LDL-induced upregulation of plasminogen activator inhibitor-1 and heat shock factor-1 in mouse embryo fibroblasts and diabetic mice (2013), Free Radic. Biol. Med., 61C, 18-25.
[Matsumoto 2014] Matsumoto, M.; Katsuyama, M.; Iwata, K.; Ibi, M.; Zhang, J.; Zhu, K.; Nauseef, W.M.; Yabe-Nishimura, C. Characterization of N-glycosylation sites on the extracellular domain of NOX1/NADPH oxidase (2014), Free Radic. Biol. Med., 68, 196-204 .
[Donko 2014] Donko, A.; Morand, S.; Korzeniowska, A.; Boudreau, H.E.; Zana, M.; Hunyady, L.; Geiszt, M.; Leto, T.L. Hypothyroidism-associated missense mutation impairs NADPH oxidase activity and intracellular trafficking of Duox2 (2014), Free Radic. Biol. Med., 73, 190-200 .
[Bermudez 2016] Bermudez, S.; Khayrullina, G.; Zhao, Y.; Byrnes, K.R. NADPH oxidase isoform expression is temporally regulated and may contribute to microglial/macrophage polarization after spinal cord injury (2016), Mol. Cell. Neurosci., 77, 53-64 .